EC 3.5.1.108: UDP-3-O-acyl-N-acetylglucosamine deacetylase (BRENDA) (part 3 of 8)
Reaction: UDP-3-O-[(3R)-3-hydroxymyristoyl]-N-acetyl-alpha-D-glucosamine + H2O = UDP-3-O-[(3R)-3-hydroxymyristoyl]-alpha-D-glucosamine + acetate

Young, K.; Silver, L.L.; Bramhill, D.; Cameron, P.; Eveland, S.S.; Raetz, C.R.; Hyland, S.A.; Anderson, M.S. The envA permeability/cell division gene of Escherichia coli encodes the second enzyme of lipid A biosynthesis. UDP-3-O-(R-3-hydroxymyristoyl)-N-acetylglucosamine deacetylase (1995), J. Biol. Chem., 270, 30384-30391.
Organisms: Escherichia coli
Natural substrates and products: UDP-3-O-((R)-3-hydroxymyristoyl)-N-acetylglucosamine + H2O -> UDP-3-O-((R)-3-hydroxymyristoyl)-D-glucosamine + acetate (second enzymatic step of lipid A biosynthesis)
Substrates and products: UDP-3-O-((R)-3-hydroxymyristoyl)-N-acetylglucosamine + H2O -> UDP-3-O-((R)-3-hydroxymyristoyl)-D-glucosamine + acetate
Specific activity: 2.96 µmol/min/mg (overproducing strain)
Subunits: x * 34000, SDS-PAGE
Molecular weight: 34000 Da (x * 34000, SDS-PAGE)
pH optimum: 7 (assay at)
Temperature optimum: 37 °C (assay at)
Stability: purified enzyme is unstable, decay half-life of approximately 40 h
Cloning: envA is cloned into an isopropyl-1-thio-beta-D-galactopyranoside-inducible T7-based expression system
Names used: EnvA protein; LpxC protein; UDP-3-O-acyl-GlcNAc deacetylase; UDP-3-O-acyl-N-acetylglucosamine deacetylase

Hernick, M.; Gennadios, H.A.; Whittington, D.A.; Rusche, K.M.; Christianson, D.W.; Fierke, C.A. UDP-3-O-((R)-3-hydroxymyristoyl)-N-acetylglucosamine deacetylase functions through a general acid-base catalyst pair mechanism (2005), J. Biol. Chem., 280, 16969-16978.
Organisms: Aquifex aeolicus, Escherichia coli
Protein: argB (O67848) [Aquifex aeolicus]
Substrates and products: UDP-3-O-((R)-3-hydroxymyristoyl)-N-acetylglucosamine + H2O -> UDP-3-O-((R)-3-hydroxymyristoyl)-D-glucosamine + acetate (LpxC catalyzes deacetylation by using Glu78 and His265 as a general acid-base pair and the zinc-bound water as a nucleophile) [Escherichia coli, Aquifex aeolicus]
Metals and ions: Zn2+ (zinc-dependent enzyme. LpxC catalyzes deacetylation by using Glu78 and His265 as a general acid-base pair and the zinc-bound water as a nucleophile) [Escherichia coli, Aquifex aeolicus]
KM: 0.00019 mM for UDP-3-O-((R)-3-hydroxymyristoyl)-N-acetylglucosamine (pH 7.5, 30°C, wild-type Zn2+-containing enzyme, steady-state) [Escherichia coli]; 0.00025 mM for UDP-3-O-((R)-3-hydroxymyristoyl)-N-acetylglucosamine (pH 7.5, 30°C, mutant enzyme D246A, steady-state) [Escherichia coli]; 0.00047 mM for UDP-3-O-((R)-3-hydroxymyristoyl)-N-acetylglucosamine (pH 7.5, 30°C, wild-type enzyme substituted with Co2+, steady-state) [Escherichia coli]; 0.0014 mM for UDP-3-O-((R)-3-hydroxymyristoyl)-N-acetylglucosamine (pH 7.5, 30°C, mutant enzyme H265A, steady-state) [Escherichia coli]; 0.0019 mM for UDP-3-O-((R)-3-hydroxymyristoyl)-N-acetylglucosamine (pH 7.5, 30°C, mutant enzyme E78A/H265A, steady-state) [Escherichia coli]; 0.0043 mM for UDP-3-O-((R)-3-hydroxymyristoyl)-N-acetylglucosamine (pH 7.5, 30°C, mutant enzyme E78A, steady-state) [Escherichia coli]
kcat: 0.00096 s-1 for UDP-3-O-((R)-3-hydroxymyristoyl)-N-acetylglucosamine (pH 7.5, 30°C, mutant enzyme E78A/H265A, steady-state) [Escherichia coli]; 0.0016 s-1 for UDP-3-O-((R)-3-hydroxymyristoyl)-N-acetylglucosamine (pH 7.5, 30°C, mutant enzyme D246A, steady-state) [Escherichia coli]; 0.005 s-1 for UDP-3-O-((R)-3-hydroxymyristoyl)-N-acetylglucosamine (pH 7.5, 30°C, mutant enzyme H265A, steady-state) [Escherichia coli]; 0.083 s-1 for UDP-3-O-((R)-3-hydroxymyristoyl)-N-acetylglucosamine (pH 7.5, 30°C, mutant enzyme E78A, steady-state) [Escherichia coli]; 0.45 s-1 for UDP-3-O-((R)-3-hydroxymyristoyl)-N-acetylglucosamine (pH 7.5, 30°C, wild-type enzyme substituted with Co2+, steady-state) [Escherichia coli]; 1.5 s-1 for UDP-3-O-((R)-3-hydroxymyristoyl)-N-acetylglucosamine (pH 7.5, 30°C, wild-type Zn2+-containing enzyme, steady-state) [Escherichia coli]
kcat/KM: kcat/Km values are determined at 30°C and 60 °C, respectively, as a function of pH [Escherichia coli]; kcat/Km values for deacetylation are determined at 30°C and 60°C, respectively, as a function of pH [Aquifex aeolicus]; 0.52 mM-1 s-1 for UDP-3-O-((R)-3-hydroxymyristoyl)-N-acetylglucosamine (pH 7.5, 30°C, mutant enzyme E78A/H265A, steady-state) [Escherichia coli]; 3.5 mM-1 s-1 for UDP-3-O-((R)-3-hydroxymyristoyl)-N-acetylglucosamine (pH 7.5, 30°C, mutant enzyme H265A, steady-state) [Escherichia coli]; 6.3 mM-1 s-1 for UDP-3-O-((R)-3-hydroxymyristoyl)-N-acetylglucosamine (pH 7.5, 30°C, mutant enzyme D246A, steady-state) [Escherichia coli]; 19.3 mM-1 s-1 for UDP-3-O-((R)-3-hydroxymyristoyl)-N-acetylglucosamine (pH 7.5, 30°C, mutant enzyme E78A, steady-state) [Escherichia coli]; 1083 mM-1 s-1 for UDP-3-O-((R)-3-hydroxymyristoyl)-N-acetylglucosamine (pH 7.5, 30°C, wild-type enzyme substituted with Co2+, steady-state) [Escherichia coli]; 7666 mM-1 s-1 for UDP-3-O-((R)-3-hydroxymyristoyl)-N-acetylglucosamine (pH 7.5, 30°C, wild-type Zn2+-containing enzyme, steady-state) [Escherichia coli]
Variants: D246A (1210fold decrease in kcat/KM compared to wild-type Zn2+-containing enzyme) [Escherichia coli]; D246A (decrease in kcat/KM compared to wild-type Zn2+-containing enzyme) [Aquifex aeolicus]; E78A (400fold decrease in kcat/KM compared to wild-type Zn2+-containing enzyme) [Escherichia coli]; E78A (decrease in kcat/KM compared to wild-type Zn2+-containing enzyme) [Aquifex aeolicus]; E78A/H265A (14800fold decrease in kcat/KM compared to wild-type Zn2+-containing enzyme) [Escherichia coli]; E78A/H265A (decrease in kcat/KM compared to wild-type Zn2+-containing enzyme) [Aquifex aeolicus]; H265A (2190fold decrease in kcat/KM compared to wild-type Zn2+-containing enzyme) [Escherichia coli]; H265A (decrease in kcat/KM compared to wild-type Zn2+-containing enzyme) [Aquifex aeolicus]
pH optimum: 7.5 (assay at) [Escherichia coli, Aquifex aeolicus]
Temperature optimum: 30 °C (assay at) [Escherichia coli, Aquifex aeolicus]
Crystal structure: equilibrating a hanging drop containing 0.003 ml of protein solution (3 mg/ml LpxC, 100 mM HEPES, pH 7.5, 180 mM NaCl, 9-14% PEG3350, and 0.5 mM ZnSO4) and 0.003 ml of precipitant buffer (100 mM HEPES, pH 7.5, 180 mM NaCl, 9-14% PEG3350, and 0.5 mM ZnSO4) over a reservoir containing about 1 ml of precipitant buffer. Crystals with maximum dimensions of 0.3 * 0.15 * 0.15 mm3 grow within 3 days and are gradually transferred to a stabilization buffer of 100 mM sodium cacodylate, pH 6.0, 180 mM NaCl, 11-16% PEG 3350, 0.5 mM ZnSO4, and 1% glycerol. Crystals are flash-cooled in liquid nitrogen following cryoprotection with 22% glycerol and diffracted X-rays to 2.1 Å. Crystals are isomorphous with those prepared at pH 7.0 and belong to space group P6(1) with unit cell dimensions a = b = 101.3 A, c = 122.7 A [Aquifex aeolicus]
Names used: LpxC [Escherichia coli, Aquifex aeolicus]; UDP-3-O-((R)-3-hydroxymyristoyl)-N-acetylglucosamine deacetylase [Escherichia coli, Aquifex aeolicus]

Langsdorf, E.F.; Malikzay, A.; Lamarr, W.A.; Daubaras, D.; Kravec, C.; Zhang, R.; Hart, R.; Monsma, F.; Black, T.; Ozbal, C.C.; Miesel, L.; Lunn, C.A. Screening for antibacterial inhibitors of the UDP-3-O-(R-3-hydroxymyristoyl)-N-acetylglucosamine deacetylase (LpxC) using a high-throughput mass spectrometry assay (2009), J. Biomol. Screen., 15, 52-61.
Organisms: Escherichia coli
Natural substrates and products: UDP-3-O-((R)-3-hydroxymyristoyl)-N-acetylglucosamine + H2O -> UDP-3-O-((R)-3-hydroxymyristoyl)-D-glucosamine + acetate (this reaction is essential in the biosynthesis of lipopolysaccharide (LPS) of Gram-negative bacteria and is an attractive target for the development of new antibacterial agents)
Substrates and products: UDP-3-O-((R)-3-hydroxymyristoyl)-N-acetylglucosamine + H2O -> UDP-3-O-((R)-3-hydroxymyristoyl)-D-glucosamine + acetate
Inhibitors (-): mass spectrometry-based screening is a valuable high-throughput screening tool for detecting inhibitors of enzymatic targets involving difficult to detect reactions
kcat: 0.283 s-1 for UDP-3-O-((R)-3-hydroxymyristoyl)-N-acetylglucosamine (pH 7.3)
Names used: UDP-3-O-(R-3-hydroxymyristoyl)-Nacetylglucosamine deacetylase

Kadam, R.U.; Garg, D.; Chavan, A.; Roy, N. Evaluation of Pseudomonas aeruginosa deacetylase LpxC inhibitory activity of dual PDE4-TNFr inhibitors: a multiscreening approach (2007), J. Chem. Inf. Model., 47, 1188-1195.
Organisms: Pseudomonas aeruginosa
Inhibitors (-): (R)-4-(3-(cyclopentyloxy)-4-methoxyphenyl)-N-hydroxy-2-isopropyl-4-oxobutanamide; (R)-4-(3-(cyclopentyloxy)-4-methoxyphenyl)-N-hydroxy-2-methyl-4-oxobutanamide; (S)-3-(3-(cyclopentyloxy)-4-methoxyphenyl)-N-hydroxy-4,5-dihydroisoxazole-5-carboxamide; (S)-3-(3-(cyclopentyloxy)-4-methoxyphenyl)-N-hydroxy-5-methyl-4,5-dihydroisoxazole-5-carboxamide; (S)-4-(3-(cyclopentyloxy)-4-methoxyphenyl)-N-hydroxy-2-methyl-4-oxobutanamide; 2-(1-butyl-1H-indazol-3-yl)-N-hydroxy-4,5-dihydrooxazole-4-carboxamide; 2-(2-butyl-2H-indazol-3-yl)-N-hydroxy-4,5-dihydrooxazole-4-carboxamide; 2-(3,4-bis(trifluoromethoxy)phenyl)-N-hydroxy-4,5-dihydrooxazole-4-carboxamide; 2-(3-(3-(cyclopentyloxy)-4-methoxyphenyl)-4,5-dihydroisoxazol-5-yl)-N-hydroxyacetamide; 2-(3-allyl-5-fluoro-4-methoxy-2-methylphenyl)-N-hydroxy-4,5-dihydrooxazole-4-carboxamide; 2-(3-bromo-4-fluorophenyl)-N-hydroxy-4,5-dihydrooxazole-4-carboxamide; 2-(3-bromo-5-fluoro-4-methoxyphenyl)-N-hydroxy-4,5-dihydrooxazole-4-carboxamide; 2-(3-chloro-4-(trifluoromethoxy)phenyl)-N-hydroxy-4,5-dihydrooxazole-4-carboxamide; 2-(3-chloro-5-fluoro-1H-indol-2-yl)-N-hydroxy-4,5-dihydrooxazole-4-carboxamide; 2-(3-ethoxy-4-fluorophenyl)-N-hydroxy-4,5-dihydrooxazole-4-carboxamide; 2-(3-fluoro-4-(3-methylbenzyloxy)phenyl)-N-hydroxy-4,5-dihydrooxazole-4-carboxamide; 2-(3-fluoro-5-(trifluoromethyl)phenyl)-N-hydroxy-4,5-dihydrooxazole-4-carboxamide; 2-(4-(3-fluorobenzyloxy)-3-(trifluoromethoxy)phenyl)-N-hydroxy-4,5-dihydrooxazole-4-carboxamide; 2-(4-(allyloxy)-3-(trifluoromethyl)phenyl)-N-hydroxy-4,5-dihydrooxazole-4-carboxamide; 2-(4-(but-3-enyloxy)-3-(trifluoromethoxy)phenyl)-N-hydroxy-4,5-dihydrooxazole-4-carboxamide; 2-(4-(but-3-enyloxy)phenyl)-N-hydroxy-4,5-dihydrooxazole-4-carboxamide; 2-(4-(but-3-enyloxy)phenyl)-N-hydroxy-4,5-dihydrothiazole-4-carboxamide; 2-(4-(dimethylamino)phenyl)-N-hydroxy-4,5-dihydrooxazole-4-carboxamide; 2-(4-acetylphenyl)-N-hydroxy-4,5-dihydrooxazole-4-carboxamide; 2-(4-butylphenyl)-N-hydroxy-4,5-dihydrooxazole-4-carboxamide; 2-(4-fluoro-3-(trifluoromethyl)phenyl)-N-hydroxy-4,5-dihydrooxazole-4-carboxamide; 2-(4-fluoro-3-methylphenyl)-N-hydroxy-4,5-dihydrooxazole-4-carboxamide; 2-(4-fluoro-3-propylphenyl)-N-hydroxy-4,5-dihydrooxazole-4-carboxamide; 2-(4-fluorophenyl)-N-hydroxy-4,5-dihydrooxazole-4-carboxamide; 3-(3-(cyclopentyloxy)-4-methoxyphenyl)-4,5-dihydroisoxazole-5-carboxamide; 3-(3-(cyclopentyloxy)-4-methoxyphenyl)-4,5-dihydroisoxazole-5-carboxylic acid; 3-(3-(cyclopentyloxy)-4-methoxyphenyl)-N-hydroxy-4,5-dihydroisoxazole-5-carboxamide; 3-(3-(cyclopentyloxy)-4-methoxyphenyl)-N-hydroxy-5-methyl-4,5-dihydroisoxazole-5-carboxamide; 3-(3-(cyclopentyloxy)-4-methoxyphenyl)-N-hydroxy-5-propyl-4,5-dihydroisoxazole-5-carboxamide; 3-(3-(cyclopentyloxy)-4-methoxyphenyl)-N-hydroxy-N-methyl-4,5-dihydroisoxazole-5-carboxamide; 4-(3-(cyclopentyloxy)-4-methoxyphenyl)-4-oxobutanoic acid; 4-(3-(cyclopentyloxy)-4-methoxyphenyl)-N-hydroxy-4-oxobutanamide; 4-(allyloxy)-N-(3-hydroxy-1-(hydroxyamino)-1-oxopropan-2-yl)-3-(trifluoromethoxy)benzamide; 4-(but-3-enyloxy)-N-(3-hydroxy-1-(hydroxyamino)-1-oxopropan-2-yl)benzamide; N-(3-hydroxy-1-(hydroxyamino)-1-oxopropan-2-yl)-1H-indazole-3-carboxamide; N-hydroxy-2-(1H-indazol-3-yl)-4,5-dihydrooxazole-4-carboxamide; N-hydroxy-2-(3-(trifluoromethoxy)phenyl)-4,5-dihydrooxazole-4-carboxamide; N-hydroxy-2-(3-(trifluoromethyl)phenyl)-4,5-dihydrooxazole-4-carboxamide; N-hydroxy-2-(3-propyl-4,5-bis(trifluoromethoxy)phenyl)-4,5-dihydrooxazole-4-carboxamide; N-hydroxy-2-(4'-propylbiphenyl-4-yl)-4,5-dihydrooxazole-4-carboxamide; N-hydroxy-2-(4-((3-nitrophenoxy)methyl)phenyl)-4,5-dihydrooxazole-4-carboxamide; N-hydroxy-2-(4-(3-nitrobenzyloxy)phenyl)-4,5-dihydrooxazole-4-carboxamide; N-hydroxy-2-(4-(trifluoromethoxy)phenyl)-4,5-dihydrooxazole-4-carboxamide; N-hydroxy-2-(4-(trifluoromethyl)phenyl)-4,5-dihydrooxazole-4-carboxamide; N-hydroxy-2-(6-(trifluoromethyl)pyridin-3-yl)-4,5-dihydrooxazole-4-carboxamide; N-hydroxy-2-p-tolyl-4,5-dihydrooxazole-4-carboxamide
Inhibitors (-): N-hydroxy-2-p-tolyl-4,5-dihydrothiazole-4-carboxamide
IC50: 0.000162 mM for 2-(3,4-bis(trifluoromethoxy)phenyl)-N-hydroxy-4,5-dihydrooxazole-4-carboxamide; 0.000251 mM for 2-(4-(3-fluorobenzyloxy)-3-(trifluoromethoxy)phenyl)-N-hydroxy-4,5-dihydrooxazole-4-carboxamide; 0.000282 mM for N-hydroxy-2-(4'-propylbiphenyl-4-yl)-4,5-dihydrooxazole-4-carboxamide; 0.000355 mM for 2-(4-(but-3-enyloxy)-3-(trifluoromethoxy)phenyl)-N-hydroxy-4,5-dihydrooxazole-4-carboxamide; 0.000501 mM for N-hydroxy-2-(3-propyl-4,5-bis(trifluoromethoxy)phenyl)-4,5-dihydrooxazole-4-carboxamide; 0.000562 mM for N-hydroxy-2-(4-((3-nitrophenoxy)methyl)phenyl)-4,5-dihydrooxazole-4-carboxamide; 0.000851 mM for 2-(3-fluoro-4-(3-methylbenzyloxy)phenyl)-N-hydroxy-4,5-dihydrooxazole-4-carboxamide; 0.000955 mM for 2-(4-fluoro-3-propylphenyl)-N-hydroxy-4,5-dihydrooxazole-4-carboxamide; 0.001 mM for N-hydroxy-2-(4-(3-nitrobenzyloxy)phenyl)-4,5-dihydrooxazole-4-carboxamide; 0.001 mM for 2-(3-allyl-5-fluoro-4-methoxy-2-methylphenyl)-N-hydroxy-4,5-dihydrooxazole-4-carboxamide; 0.0012 mM for 2-(4-fluoro-3-methylphenyl)-N-hydroxy-4,5-dihydrooxazole-4-carboxamide; 0.00132 mM for 2-(4-fluoro-3-(trifluoromethyl)phenyl)-N-hydroxy-4,5-dihydrooxazole-4-carboxamide; 0.00159 mM for 2-(3-chloro-5-fluoro-1H-indol-2-yl)-N-hydroxy-4,5-dihydrooxazole-4-carboxamide; 0.00223 mM for 2-(4-(allyloxy)-3-(trifluoromethyl)phenyl)-N-hydroxy-4,5-dihydrooxazole-4-carboxamide; 0.00251 mM for N-hydroxy-2-(3-(trifluoromethyl)phenyl)-4,5-dihydrooxazole-4-carboxamide; 0.00331 mM for 2-(3-ethoxy-4-fluorophenyl)-N-hydroxy-4,5-dihydrooxazole-4-carboxamide; 0.00398 mM for 4-(but-3-enyloxy)-N-(3-hydroxy-1-(hydroxyamino)-1-oxopropan-2-yl)benzamide; 0.00427 mM for 4-(3-(cyclopentyloxy)-4-methoxyphenyl)-4-oxobutanoic acid; 0.00427 mM for 3-(3-(cyclopentyloxy)-4-methoxyphenyl)-N-hydroxy-N-methyl-4,5-dihydroisoxazole-5-carboxamide; 0.00501 mM for N-hydroxy-2-(4-(trifluoromethoxy)phenyl)-4,5-dihydrooxazole-4-carboxamide; 0.00501 mM for 2-(4-(dimethylamino)phenyl)-N-hydroxy-4,5-dihydrooxazole-4-carboxamide; 0.00501 mM for 2-(3-bromo-4-fluorophenyl)-N-hydroxy-4,5-dihydrooxazole-4-carboxamide; 0.00562 mM for 2-(4-(but-3-enyloxy)phenyl)-N-hydroxy-4,5-dihydrooxazole-4-carboxamide; 0.00562 mM for N-hydroxy-2-(1H-indazol-3-yl)-4,5-dihydrooxazole-4-carboxamide; 0.00603 mM for N-hydroxy-2-(3-(trifluoromethoxy)phenyl)-4,5-dihydrooxazole-4-carboxamide; 0.00603 mM for 2-(4-fluorophenyl)-N-hydroxy-4,5-dihydrooxazole-4-carboxamide; 0.00661 mM for 3-(3-(cyclopentyloxy)-4-methoxyphenyl)-N-hydroxy-5-propyl-4,5-dihydroisoxazole-5-carboxamide; 0.007413 mM for 2-(4-butylphenyl)-N-hydroxy-4,5-dihydrooxazole-4-carboxamide; 0.00759 mM for 4-(allyloxy)-N-(3-hydroxy-1-(hydroxyamino)-1-oxopropan-2-yl)-3-(trifluoromethoxy)benzamide; 0.00794 mM for N-hydroxy-2-(4-(trifluoromethyl)phenyl)-4,5-dihydrooxazole-4-carboxamide; 0.00891 mM for (S)-4-(3-(cyclopentyloxy)-4-methoxyphenyl)-N-hydroxy-2-methyl-4-oxobutanamide; 0.00891 mM for (R)-4-(3-(cyclopentyloxy)-4-methoxyphenyl)-N-hydroxy-2-methyl-4-oxobutanamide; 0.00912 mM for 2-(3-bromo-5-fluoro-4-methoxyphenyl)-N-hydroxy-4,5-dihydrooxazole-4-carboxamide; 0.01 mM for 2-(1-butyl-1H-indazol-3-yl)-N-hydroxy-4,5-dihydrooxazole-4-carboxamide; 0.01 mM for N-hydroxy-2-(6-(trifluoromethyl)pyridin-3-yl)-4,5-dihydrooxazole-4-carboxamide; 0.012 mM for 2-(2-butyl-2H-indazol-3-yl)-N-hydroxy-4,5-dihydrooxazole-4-carboxamide; 0.0129 mM for N-(3-hydroxy-1-(hydroxyamino)-1-oxopropan-2-yl)-1H-indazole-3-carboxamide; 0.0138 mM for 3-(3-(cyclopentyloxy)-4-methoxyphenyl)-4,5-dihydroisoxazole-5-carboxamide; 0.0148 mM for 4-(3-(cyclopentyloxy)-4-methoxyphenyl)-N-hydroxy-4-oxobutanamide; 0.0162 mM for 3-(3-(cyclopentyloxy)-4-methoxyphenyl)-4,5-dihydroisoxazole-5-carboxylic acid; 0.0162 mM for (S)-3-(3-(cyclopentyloxy)-4-methoxyphenyl)-N-hydroxy-4,5-dihydroisoxazole-5-carboxamide; 0.0182 mM for 2-(4-acetylphenyl)-N-hydroxy-4,5-dihydrooxazole-4-carboxamide; 0.0204 mM for N-hydroxy-2-p-tolyl-4,5-dihydrooxazole-4-carboxamide; 0.0204 mM for 2-(3-(3-(cyclopentyloxy)-4-methoxyphenyl)-4,5-dihydroisoxazol-5-yl)-N-hydroxyacetamide
IC50: 0.0229 mM for (S)-3-(3-(cyclopentyloxy)-4-methoxyphenyl)-N-hydroxy-5-methyl-4,5-dihydroisoxazole-5-carboxamide; 0.0251 mM for 2-(3-fluoro-5-(trifluoromethyl)phenyl)-N-hydroxy-4,5-dihydrooxazole-4-carboxamide; 0.0263 mM for 3-(3-(cyclopentyloxy)-4-methoxyphenyl)-N-hydroxy-5-methyl-4,5-dihydroisoxazole-5-carboxamide; 0.0302 mM for 2-(3-chloro-4-(trifluoromethoxy)phenyl)-N-hydroxy-4,5-dihydrooxazole-4-carboxamide; 0.0389 mM for N-hydroxy-2-p-tolyl-4,5-dihydrothiazole-4-carboxamide; 0.0468 mM for 2-(3-ethoxy-4-fluorophenyl)-N-hydroxy-4,5-dihydrooxazole-4-carboxamide; 0.0589 mM for 2-(4-(but-3-enyloxy)phenyl)-N-hydroxy-4,5-dihydrothiazole-4-carboxamide; 0.138 mM for (R)-4-(3-(cyclopentyloxy)-4-methoxyphenyl)-N-hydroxy-2-isopropyl-4-oxobutanamide; 0.479 mM for 3-(3-(cyclopentyloxy)-4-methoxyphenyl)-N-hydroxy-4,5-dihydroisoxazole-5-carboxamide
Names used: deacetylase LpxC; LpxC

Kadam, R.U.; Shivange, A.V.; Roy, N. Escherichia coli versus Pseudomonas aeruginosa deacetylase LpxC inhibitors selectivity: surface and cavity-depth-based analysis (2007), J. Chem. Inf. Model., 47, 1215-1224.
Organisms: Escherichia coli, Pseudomonas aeruginosa
Protein: lpxC (P47205) [Pseudomonas aeruginosa]
Inhibitors (-): study the potentially important structural differences in active sites of both proteins responsible for making the inhibitors selective for Escherichia coli as compared to Pseudomonas aeruginosa LpxC, homology models of the LpxC of both organisms are developed and validated on the basis of a 3D profile and PROCHECK. Subsequently, a molecular electrostatic potential (MEP)-based surface and cavity-depth analysis is performed. Finally, a cross-docking analysis of reported inhibitors is performed to reveal selective binding modes. These studies identify differences between the two active sites and have implications for designing effective strategies to identify LpxC inhibitors that can be developed as novel broad-spectrum antibacterial drugs [Escherichia coli, Pseudomonas aeruginosa]
Names used: deacetylase LpxC [Escherichia coli, Pseudomonas aeruginosa]

Kline, T.; Andersen, N.H.; Harwood, E.A.; Bowman, J.; Malanda, A.; Endsley, S.; Erwin, A.L.; Doyle, M.; Fong, S.; Harris, A.L.; Mendelsohn, B.; Mdluli, K.; Raetz, C.R.; Stover, C.K.; Witte, P.R.; Yabannavar, A.; Zhu, S. Potent, novel in vitro inhibitors of the Pseudomonas aeruginosa deacetylase LpxC (2002), J. Med. Chem., 45, 3112-3129.
Organisms: Pseudomonas aeruginosa
Substrates and products: UDP-3-O-[(3R)-3-hydroxydecanoyl]-N-acetyl-alpha-D-glucosamine + H2O -> UDP-3-O-[(3R)-3-hydroxydecanoyl]-alpha-D-glucosamine + acetate
Inhibitors (-): 2-(1-butyl-1H-indazol-3-yl)-N-hydroxy-4,5-dihydrooxazole-4-carboxamide; 2-(2-butyl-2H-indazol-3-yl)-N-hydroxy-4,5-dihydrooxazole-4-carboxamide; 2-(3-allyl-5-fluoro-4-methoxy-2-methylphenyl)-N-hydroxy-4,5-dihydrooxazole-4-carboxamide; 2-(3-bromo-4-fluorophenyl)-N-hydroxy-4,5-dihydrooxazole-4-carboxamide; 2-(3-bromo-5-fluoro-4-methoxyphenyl)-N-hydroxy-4,5-dihydrooxazole-4-carboxamide; 2-(3-chloro-4-(trifluoromethoxy)phenyl)-N-hydroxy-4,5-dihydrooxazole-4-carboxamide; 2-(3-chloro-5-fluoro-1H-indol-2-yl)-N-hydroxy-4,5-dihydrooxazole-4-carboxamide; 2-(3-ethoxy-4-fluorophenyl)-N-hydroxy-4,5-dihydrooxazole-4-carboxamide; 2-(3-fluoro-4-(2-(trifluoromethyl)benzyloxy)phenyl)-N-hydroxy-4,5-dihydrooxazole-4-carboxamide; 2-(3-fluoro-4-(3-(trifluoromethyl)benzyloxy)phenyl)-N-hydroxy-4,5-dihydrooxazole-4-carboxamide; 2-(3-fluoro-5-(trifluoromethyl)phenyl)-N-hydroxy-4,5-dihydrooxazole-4-carboxamide; 2-(4-(3-fluorobenzyloxy)-3-(trifluoromethoxy)phenyl)-N-hydroxy-4,5-dihydrooxazole-4-carboxamide; 2-(4-(allyloxy)-3-(trifluoromethoxy)phenyl)-N-hydroxy-4,5-dihydrooxazole-4-carboxamide; 2-(4-(allyloxy)-3-(trifluoromethyl)phenyl)-N-hydroxy-4,5-dihydrooxazole-4-carboxamide; 2-(4-(allyloxy)-3-fluorophenyl)-N-hydroxy-4,5-dihydrooxazole-4-carboxamide; 2-(4-(but-3-enyloxy)-3-(trifluoromethoxy)phenyl)-N-hydroxy-4,5-dihydrooxazole-4-carboxamide; 2-(4-(but-3-enyloxy)phenyl)-N-hydroxy-4,5-dihydrooxazole-4-carboxamide; 2-(4-(but-3-enyloxy)phenyl)-N-hydroxy-4,5-dihydrothiazole-4-carboxamide; 2-(4-(dimethylamino)phenyl)-N-hydroxy-4,5-dihydrooxazole-4-carboxamide; 2-(4-(heptyloxy)phenyl)-N-hydroxy-4,5-dihydrooxazole-4-carboxamide; 2-(4-acetamidophenyl)-N-hydroxy-4,5-dihydrooxazole-4-carboxamide; 2-(4-acetylphenyl)-N-hydroxy-4,5-dihydrooxazole-4-carboxamide; 2-(4-bromophenyl)-N-hydroxy-4,5-dihydrooxazole-4-carboxamide; 2-(4-butylphenyl)-N-hydroxy-4,5-dihydrooxazole-4-carboxamide; 2-(4-fluoro-3-(trifluoromethyl)phenyl)-N-hydroxy-4,5-dihydrooxazole-4-carboxamide; 2-(4-fluoro-3-(trifluoromethyl)phenyl)-N-hydroxy-5,6-dihydro-4H-1,3-oxazine-4-carboxamide; 2-(4-fluoro-3-methylphenyl)-N-hydroxy-4,5-dihydrooxazole-4-carboxamide; 2-(4-fluoro-3-propylphenyl)-N-hydroxy-4,5-dihydrooxazole-4-carboxamide; 2-(4-fluorophenyl)-N-hydroxy-4,5-dihydrooxazole-4-carboxamide; 2-(4-fluorophenyl)-N-hydroxy-4,5-dihydrothiazole-4-carboxamide; 2-(5-fluoro-1H-indol-2-yl)-N-hydroxy-4,5-dihydrooxazole-4-carboxamide; 2-(5-fluoro-1H-indol-2-yl)-N-hydroxy-5,6-dihydro-4H-1,3-oxazine-4-carboxamide; 3-ethoxy-4-fluoro-N-(3-hydroxy-1-(hydroxyamino)-1-oxopropan-2-yl)benzamide; 4-(allyloxy)-N-(3-hydroxy-1-(hydroxyamino)-1-oxopropan-2-yl)-3-(trifluoromethoxy)benzamide; 4-(but-3-enyloxy)-N-(3-hydroxy-1-(hydroxyamino)-1-oxopropan-2-yl)benzamide; 4-fluoro-N-(3-hydroxy-1-(hydroxyamino)-1-oxopropan-2-yl)benzamide; N-(3-hydroxy-1-(hydroxyamino)-1-oxopropan-2-yl)-1H-indazole-3-carboxamide; N-(3-hydroxy-1-(hydroxyamino)-1-oxopropan-2-yl)-4-(trifluoromethoxy)benzamide; N-(3-hydroxy-1-(hydroxyamino)-1-oxopropan-2-yl)-4-methoxy-3-propyl-5-(trifluoromethoxy)benzamide; N-(3-hydroxy-1-(hydroxyamino)-1-oxopropan-2-yl)-4-methylbenzamide; N-hydroxy-2-(1-phenyl-5-(trifluoromethyl)-1H-pyrazol-4-yl)-4,5-dihydrooxazole-4-carboxamide; N-hydroxy-2-(1H-indazol-3-yl)-4,5-dihydrooxazole-4-carboxamide; N-hydroxy-2-(2-(trifluoromethoxy)phenyl)-4,5-dihydrooxazole-4-carboxamide; N-hydroxy-2-(3-(trifluoromethoxy)phenyl)-4,5-dihydrooxazole-4-carboxamide; N-hydroxy-2-(3-(trifluoromethyl)phenyl)-4,5-dihydrooxazole-4-carboxamide; N-hydroxy-2-(4'-propylbiphenyl-4-yl)-4,5-dihydrooxazole-4-carboxamide; N-hydroxy-2-(4-((3-nitrophenoxy)methyl)phenyl)-4,5-dihydrooxazole-4-carboxamide; N-hydroxy-2-(4-(3-methylbut-2-enyloxy)-3-(trifluoromethoxy)phenyl)-4,5-dihydrooxazole-4-carboxamide; N-hydroxy-2-(4-(3-nitrobenzyloxy)phenyl)-4,5-dihydrooxazole-4-carboxamide; N-hydroxy-2-(4-(trifluoromethoxy)phenyl)-4,5-dihydrooxazole-4-carboxamide; N-hydroxy-2-(4-(trifluoromethoxy)phenyl)-4,5-dihydrothiazole-4-carboxamide; N-hydroxy-2-(4-(trifluoromethyl)phenyl)-4,5-dihydrooxazole-4-carboxamide
Inhibitors (-): N-hydroxy-2-(4-hydroxyphenyl)-4,5-dihydrooxazole-4-carboxamide; N-hydroxy-2-(4-iodophenyl)-4,5-dihydrooxazole-4-carboxamide; N-hydroxy-2-(4-methoxy-3-(trifluoromethoxy)phenyl)-4,5-dihydrooxazole-4-carboxamide; N-hydroxy-2-(4-methoxy-3-propyl-5-(trifluoromethoxy)phenyl)-4,5-dihydrooxazole-4-carboxamide; N-hydroxy-2-(4-methoxy-3-propyl-5-(trifluoromethoxy)phenyl)-4,5-dihydrothiazole-4-carboxamide; N-hydroxy-2-(4-nitrophenyl)-4,5-dihydrooxazole-4-carboxamide; N-hydroxy-2-(5-methyl-1-phenyl-1H-pyrazol-4-yl)-4,5-dihydrooxazole-4-carboxamide; N-hydroxy-2-(5-methyl-1-phenyl-1H-pyrazol-4-yl)-4,5-dihydrothiazole-4-carboxamide; N-hydroxy-2-(6-(trifluoromethyl)pyridin-3-yl)-4,5-dihydrooxazole-4-carboxamide; N-hydroxy-2-p-tolyl-4,5-dihydrooxazole-4-carboxamide; N-hydroxy-2-p-tolyl-4,5-dihydrothiazole-4-carboxamide; N-hydroxy-2-p-tolyl-5,6-dihydro-4H-1,3-oxazine-4-carboxamide
IC50: for N-hydroxy-2-(2-(trifluoromethoxy)phenyl)-4,5-dihydrooxazole-4-carboxamide (IC50 value is above 10 microM); for N-hydroxy-2-(4-hydroxyphenyl)-4,5-dihydrooxazole-4-carboxamide (IC50 value is above 30 microM); for 2-(4-(heptyloxy)phenyl)-N-hydroxy-4,5-dihydrooxazole-4-carboxamide (IC50 value is above 30 microM); for 2-(4-acetamidophenyl)-N-hydroxy-4,5-dihydrooxazole-4-carboxamide (IC50 value is above 30 microM); for N-hydroxy-2-(5-methyl-1-phenyl-1H-pyrazol-4-yl)-4,5-dihydrooxazole-4-carboxamide (IC50 value is above 30 microM); for N-hydroxy-2-(1-phenyl-5-(trifluoromethyl)-1H-pyrazol-4-yl)-4,5-dihydrooxazole-4-carboxamide (IC50 value is above 30 microM); for N-(3-hydroxy-1-(hydroxyamino)-1-oxopropan-2-yl)-4-methylbenzamide (IC50 value is above 50 microM); for 4-fluoro-N-(3-hydroxy-1-(hydroxyamino)-1-oxopropan-2-yl)benzamide (IC50 value is above 50 microM); for N-(3-hydroxy-1-(hydroxyamino)-1-oxopropan-2-yl)-4-methoxy-3-propyl-5-(trifluoromethoxy)benzamide (IC50 value is above 50 microM); for N-hydroxy-2-p-tolyl-5,6-dihydro-4H-1,3-oxazine-4-carboxamide (IC50 value is above 50 microM); for N-hydroxy-2-(5-methyl-1-phenyl-1H-pyrazol-4-yl)-4,5-dihydrothiazole-4-carboxamide (IC50 value is above 60 microM); 0.00012 mM for 2-(4-(allyloxy)-3-(trifluoromethoxy)phenyl)-N-hydroxy-4,5-dihydrooxazole-4-carboxamide; 0.00016 mM for N-hydroxy-2-(4-methoxy-3-(trifluoromethoxy)phenyl)-4,5-dihydrooxazole-4-carboxamide; 0.00019 mM for N-hydroxy-2-(4-(3-methylbut-2-enyloxy)-3-(trifluoromethoxy)phenyl)-4,5-dihydrooxazole-4-carboxamide; 0.00025 mM for 2-(4-(3-fluorobenzyloxy)-3-(trifluoromethoxy)phenyl)-N-hydroxy-4,5-dihydrooxazole-4-carboxamide; 0.00028 mM for N-hydroxy-2-(4'-propylbiphenyl-4-yl)-4,5-dihydrooxazole-4-carboxamide; 0.0003 mM for 2-(3-chloro-5-fluoro-1H-indol-2-yl)-N-hydroxy-4,5-dihydrooxazole-4-carboxamide; 0.00035 mM for 2-(4-(but-3-enyloxy)-3-(trifluoromethoxy)phenyl)-N-hydroxy-4,5-dihydrooxazole-4-carboxamide; 0.0005 mM for N-hydroxy-2-(3-propyl-4,5-bis(trifluoromethoxy)phenyl)-4,5-dihydrooxazole-4-carboxamide; 0.00056 mM for N-hydroxy-2-(4-((3-nitrophenoxy)methyl)phenyl)-4,5-dihydrooxazole-4-carboxamide; 0.00084 mM for 2-(3-fluoro-4-(3-(trifluoromethyl)benzyloxy)phenyl)-N-hydroxy-4,5-dihydrooxazole-4-carboxamide; 0.00096 mM for 2-(4-fluoro-3-propylphenyl)-N-hydroxy-4,5-dihydrooxazole-4-carboxamide; 0.001 mM for 2-(3-ethoxy-4-fluorophenyl)-N-hydroxy-4,5-dihydrooxazole-4-carboxamide; 0.001 mM for N-hydroxy-2-(4-(3-nitrobenzyloxy)phenyl)-4,5-dihydrooxazole-4-carboxamide; 0.0012 mM for 2-(4-fluoro-3-methylphenyl)-N-hydroxy-4,5-dihydrooxazole-4-carboxamide; 0.0013 mM for 2-(4-fluoro-3-(trifluoromethyl)phenyl)-N-hydroxy-4,5-dihydrooxazole-4-carboxamide; 0.0014 mM for 2-(4-(allyloxy)-3-fluorophenyl)-N-hydroxy-4,5-dihydrooxazole-4-carboxamide; 0.00154 mM for N-(3-hydroxy-1-(hydroxyamino)-1-oxopropan-2-yl)-4-(trifluoromethoxy)benzamide; 0.0016 mM for 2-(5-fluoro-1H-indol-2-yl)-N-hydroxy-4,5-dihydrooxazole-4-carboxamide; 0.0022 mM for 2-(4-(allyloxy)-3-(trifluoromethyl)phenyl)-N-hydroxy-4,5-dihydrooxazole-4-carboxamide; 0.0025 mM for N-hydroxy-2-(3-(trifluoromethyl)phenyl)-4,5-dihydrooxazole-4-carboxamide; 0.0027 mM for 2-(4-bromophenyl)-N-hydroxy-4,5-dihydrooxazole-4-carboxamide; 0.0033 mM for 2-(3-allyl-5-fluoro-4-methoxy-2-methylphenyl)-N-hydroxy-4,5-dihydrooxazole-4-carboxamide; 0.0039 mM for 4-(but-3-enyloxy)-N-(3-hydroxy-1-(hydroxyamino)-1-oxopropan-2-yl)benzamide; 0.0049 mM for 2-(4-(dimethylamino)phenyl)-N-hydroxy-4,5-dihydrooxazole-4-carboxamide; 0.0049 mM for 2-(3-bromo-4-fluorophenyl)-N-hydroxy-4,5-dihydrooxazole-4-carboxamide; 0.005 mM for N-hydroxy-2-(4-(trifluoromethoxy)phenyl)-4,5-dihydrooxazole-4-carboxamide; 0.0054 mM for N-hydroxy-2-(4-nitrophenyl)-4,5-dihydrooxazole-4-carboxamide; 0.0055 mM for N-hydroxy-2-(1H-indazol-3-yl)-4,5-dihydrooxazole-4-carboxamide; 0.0055 mM for N-hydroxy-2-(4-iodophenyl)-4,5-dihydrooxazole-4-carboxamide; 0.0056 mM for 2-(4-(but-3-enyloxy)phenyl)-N-hydroxy-4,5-dihydrooxazole-4-carboxamide; 0.006 mM for N-hydroxy-2-(3-(trifluoromethoxy)phenyl)-4,5-dihydrooxazole-4-carboxamide
IC50: 0.006 mM for 2-(4-fluorophenyl)-N-hydroxy-4,5-dihydrooxazole-4-carboxamide; 0.0073 mM for 2-(4-butylphenyl)-N-hydroxy-4,5-dihydrooxazole-4-carboxamide; 0.0075 mM for 4-(allyloxy)-N-(3-hydroxy-1-(hydroxyamino)-1-oxopropan-2-yl)-3-(trifluoromethoxy)benzamide; 0.0078 mM for N-hydroxy-2-(4-(trifluoromethyl)phenyl)-4,5-dihydrooxazole-4-carboxamide; 0.009 mM for 2-(3-bromo-5-fluoro-4-methoxyphenyl)-N-hydroxy-4,5-dihydrooxazole-4-carboxamide; 0.0096 mM for 2-(3-fluoro-4-(2-(trifluoromethyl)benzyloxy)phenyl)-N-hydroxy-4,5-dihydrooxazole-4-carboxamide; 0.01 mM for 2-(1-butyl-1H-indazol-3-yl)-N-hydroxy-4,5-dihydrooxazole-4-carboxamide; 0.01 mM for N-hydroxy-2-(6-(trifluoromethyl)pyridin-3-yl)-4,5-dihydrooxazole-4-carboxamide; 0.012 mM for 2-(2-butyl-2H-indazol-3-yl)-N-hydroxy-4,5-dihydrooxazole-4-carboxamide; 0.013 mM for N-(3-hydroxy-1-(hydroxyamino)-1-oxopropan-2-yl)-1H-indazole-3-carboxamide; 0.0178 mM for N-hydroxy-2-(4-methoxy-3-propyl-5-(trifluoromethoxy)phenyl)-4,5-dihydrothiazole-4-carboxamide; 0.018 mM for 2-(4-acetylphenyl)-N-hydroxy-4,5-dihydrooxazole-4-carboxamide; 0.02 mM for N-hydroxy-2-p-tolyl-4,5-dihydrooxazole-4-carboxamide; 0.0212 mM for 2-(4-fluoro-3-(trifluoromethyl)phenyl)-N-hydroxy-5,6-dihydro-4H-1,3-oxazine-4-carboxamide; 0.0217 mM for N-hydroxy-2-(4-(trifluoromethoxy)phenyl)-4,5-dihydrothiazole-4-carboxamide; 0.025 mM for 2-(3-fluoro-5-(trifluoromethyl)phenyl)-N-hydroxy-4,5-dihydrooxazole-4-carboxamide; 0.03 mM for 2-(3-chloro-4-(trifluoromethoxy)phenyl)-N-hydroxy-4,5-dihydrooxazole-4-carboxamide; 0.0312 mM for 2-(5-fluoro-1H-indol-2-yl)-N-hydroxy-5,6-dihydro-4H-1,3-oxazine-4-carboxamide; 0.0385 mM for N-hydroxy-2-p-tolyl-4,5-dihydrothiazole-4-carboxamide; 0.046 mM for 3-ethoxy-4-fluoro-N-(3-hydroxy-1-(hydroxyamino)-1-oxopropan-2-yl)benzamide; 0.0587 mM for 2-(4-(but-3-enyloxy)phenyl)-N-hydroxy-4,5-dihydrothiazole-4-carboxamide; 0.0625 mM for 2-(4-fluorophenyl)-N-hydroxy-4,5-dihydrothiazole-4-carboxamide
Application: drug development (LpxC represents a highly attractive target for a novel antibacterial drug)
Names used: deacetylase LpxC; LpxC

Pirrung, M.C.; Tumey, L.N.; Raetz, C.R.; Jackman, J.E.; Snehalatha, K.; McClerren, A.L.; Fierke, C.A.; Gantt, S.L.; Rusche, K.M. Inhibition of the antibacterial target UDP-(3-O-acyl)-N-acetylglucosamine deacetylase (LpxC): isoxazoline zinc amidase inhibitors bearing diverse metal binding groups (2002), J. Med. Chem., 45, 4359-4370.
Organisms: Escherichia coli
Natural substrates and products: catalyzes the second step of lipid A biosynthesis in Gram negative bacteria
Substrates and products: UDP-3-O-((R)-3-hydroxymyristoyl)-N-acetylglucosamine + H2O -> UDP-3-O-((R)-3-hydroxymyristoyl)-D-glucosamine + acetate
Metals and ions: Zn2+ (zinc amidase)
Inhibitors (-): (3-(4-methoxyphenyl)-4,5-dihydroisoxazol-5-yl)methanethiol; (R)-N-(1-(2-(3,4-dimethoxy-5-propylphenyl)-4,5-dihydrooxazol-4-yl)vinyl)hydroxylamine; (S)-3-(4-methoxyphenyl)-4,5-dihydro-isoxazole-5-carboxylic acid hydroxyamide; 2-mercapto-1-[3-(4-methoxyphenyl)-4,5-dihydro-isoxazol-5-yl]ethanone (racemate); 2-thioacetyl-1-[3-(4-methoxyphenyl)-4,5-dihydro-isoxazol-5-yl]ethanone (racemate); 3-(4-methoxyphenyl)-4,5-dihydroisoxazol-5-yl(methyl)phosphinic acid; N'-formyl-3-(4-methoxyphenyl)-4,5-dihydroisoxazole-5-carbohydrazide; [3-(4-methoxyphenyl)-4,5-dihydro-isoxazol-5-yl]phosphonic acid
IC50: 0.003 mM for (R)-N-(1-(2-(3,4-dimethoxy-5-propylphenyl)-4,5-dihydrooxazol-4-yl)vinyl)hydroxylamine (pH 6.0, 30°C); 0.004 mM for [3-(4-methoxyphenyl)-4,5-dihydro-isoxazol-5-yl]phosphonic acid (pH 6.0, 30°C); 0.00437 mM for (S)-3-(4-methoxyphenyl)-4,5-dihydro-isoxazole-5-carboxylic acid hydroxyamide (pH 6.0, 30°C); 0.012 mM for 2-thioacetyl-1-[3-(4-methoxyphenyl)-4,5-dihydro-isoxazol-5-yl]ethanone (racemate, pH 6.0, 30°C); 0.022 mM for (3-(4-methoxyphenyl)-4,5-dihydroisoxazol-5-yl)methanethiol (pH 6.0, 30°C); 0.027 mM for 2-mercapto-1-[3-(4-methoxyphenyl)-4,5-dihydro-isoxazol-5-yl]ethanone (racemate, pH 6.0, 30°C); 0.17 mM for 3-(4-methoxyphenyl)-4,5-dihydroisoxazol-5-yl(methyl)phosphinic acid (pH 6.0, 30°C); 0.4 mM for N'-formyl-3-(4-methoxyphenyl)-4,5-dihydroisoxazole-5-carbohydrazide (pH 6.0, 30°C)
pH optimum: 6 (assay at)
Temperature optimum: 30 °C (assay at)
Names used: LpxC; UDP-(3-O-acyl)-N-acetylglucosamine deacetylase; UDP-3-O-[R-3-hydroxymyristoyl]-GlcNAc deacetylase